plvapb (ZFIN:ZDB-GENE-060616-96)
GO-CAM causal activity model. Organism: Danio rerio.

Annotated activities:
- plvapb has no recorded molecular function [no data found: GO_REF:0000015]
- plvapb acts causally upstream of or within regulation of vascular permeability [mutant phenotype: PMID 31740533]
- plvapb acts causally upstream of or within Notch signaling pathway [genetic interaction: PMID 16999953]